Organism: Homo sapiens

Complexes listed under this subunit:
- [this subunit],  [PDB; PDB:6yt7]
- [this subunit], IGHG3 [PDB; PDB:5m3v]
- [this subunit], Q6GMX0 [PDB; PDB:1bey]
- [this subunit], DPP4 x2 [PDB; PDB:9jmm]
- [this subunit] x2, FCGR2A [PDB; PDB:3ry6]
- [this subunit] x2, FCGR2B [PDB; PDB:3wjj]
- [this subunit] x2, FCGR2C [PDB; PDB:3wjl]
- [this subunit] x2, ST14 x2 [PDB; PDB:3bn9]
- [this subunit] x2, MS4A1 x2 [PDB; PDB:2osl]
- [this subunit] x8, VEGFA x8 [PDB; PDB:2qr0]
- IGKC, [this subunit], MS4A1 [PDB; PDB:3bky]
- [this subunit] x2, Q7Z3Y4 x2 [PDB; PDB:1axs]
- [this subunit] x2, TRIM21 x2 [PDB; PDB:2iwg]
- [this subunit], IL12B, IL23A [PDB; PDB:3d85]
- F8, [this subunit] [PDB; PDB:7kwo, PDB:5k8d]
- [this subunit], ERBB2 [PDB; PDB:5kwg, PDB:5k33]
- [this subunit] x2, CD79A, CD79B [PDB; PDB:7wso]
- IGHV3-33 x10, [this subunit] x10 [PDB; PDB:2rcj]
- CFD x2, IGKC x2, [this subunit] x2 [PDB; PDB:4d9r]
- NRP2, IGKC, [this subunit] [PDB; PDB:2qql, PDB:2qqk]
- FCGR3B, [this subunit] x2 [PDB; PDB:1e4k, PDB:1t89, PDB:1t83]
- [this subunit] x4, Q8TCD0 x4 [PDB; PDB:4nwu, PDB:4nwt, PDB:3cfj, PDB:3cfk]
- [this subunit] x2, FCGR3A [PDB; PDB:5bw7, PDB:3wn5, PDB:5d6d, PDB:3sgj, PDB:3sgk, PDB:3ay4]
- [this subunit] x2, FCGR1A [PDB; PDB:8dj7, PDB:4zne, PDB:4w4o, PDB:8din, PDB:8dir, PDB:4x4m]
- [this subunit] x2 [PDB; PDB:1h3u, PDB:4q7d, PDB:4byh, PDB:1dn2, PDB:3dnk, PDB:4dz8, PDB:1h3x, PDB:4wi9]
- [this subunit] x2, IGLC2 x2 [PDB; PDB:4llm, PDB:3twc, PDB:2jb5, PDB:4llq, PDB:2jb6, PDB:1aqk, PDB:4eow, PDB:3tv3]
- IgG1 - Ig lambda 6 immunoglobulin complex, constant regions: [this subunit] x2, IGLC6 x2 [ComplexPortal; PMID 14755292, 20176268]
- IgG1 - Ig lambda 7 immunoglobulin complex, constant regions: IGLC7 x2, [this subunit] x2 [ComplexPortal; PMID 14755292, 20176268]
- IgG1 - Ig lambda 3 immunoglobulin complex, constant regions: [this subunit] x2, IGLC3 x2 [ComplexPortal; PMID 9530559, 14755292, 20176268]
- IgG1 - Ig lambda 1 immunoglobulin complex, constant regions: [this subunit] x2, IGLC1 x2 [Cellinker, ComplexPortal, ICELLNET; PMID 10917521, 14755292, 20176268]
- IgG1 - Ig lambda 2 immunoglobulin complex, constant regions: [this subunit] x2, P0CG05 x2 [ComplexPortal; PMID 14755292, 22839360, 20176268; PDB:4EOW, PDB:1AQK]
- IgG1 - Ig kappa immunoglobulin complex, constant regions: IGKC x2, [this subunit] x2 [ComplexPortal, PDB; PMID 11498595, 11183784, 14755292, 20176268; PDB:1i7z, PDB:1d5b, PDB:6n35, PDB:2o5x, PDB:3eyo, PDB:1gaf, PDB:3o11, PDB:3u7w]

Subunit: IGHG1